This subsystem describes a cluster that contains two degradation proteins

FIG009210: peptidase, M16 family
FIG001621: Zinc protease

The cluster often also contains a transport cassette and (of all things) RecA.

These are the curators' notes on the SEED subsystem CBSS-257314.1.peg.676.